SNR7-S (SGD:S000006496)
Organism: Saccharomyces cerevisiae S288C
Type: Gene Ontology causal activity model

Annotated activities:
- SNR7-S has RNA binding [direct assay: PMID 2440583]
- SNR7-S acts in mRNA 5'-splice site recognition [direct assay: PMID 18084028]
- SNR7-S acts in generation of catalytic spliceosome for second transesterification step [mutant phenotype: PMID 9430647]
- SNR7-S acts in mRNA splicing, via spliceosome [mutant phenotype: PMID 3555841]
- SNR7-S acts in alignment of 3' and 5' splice sites of mRNA [mutant phenotype: PMID 9430647]
- SNR7-S acts in spliceosomal complex assembly [direct assay: PMID 24231520]
- SNR7-S has pre-mRNA 5'-splice site binding [direct assay: PMID 18084028]
Other statements:
- SNR7-S (contributes to second spliceosomal transesterification activity) [mutant phenotype: PMID 9430647]
- SNR7-S (part of U4/U6 x U5 tri-snRNP complex) [direct assay: PMID 10377396]
- SNR7-S (part of U5 snRNP) [direct assay: PMID 11720284]